MNXR110830: R07123

Reaction: trichloroacetate = dichloroacetate
Not balanced or not checked.
Compounds:
- trichloroacetate (MNXM3108; chebi:27455), C2Cl3O2, charge -1, SMILES O=C([O-])C(Cl)(Cl)Cl
- dichloroacetate (MNXM5126; chebi:28240), C2HCl2O2, charge -1, SMILES O=C([O-])C(Cl)Cl

The same reaction in each source database:
- KEGG R07123: Trichloroacetate <=> Dichloroacetate
- ModelSEED rxn04926 (R07123): H+ + Trichloroacetate = Dichloroacetate
